4-oxoretinoic acid
Gallus gallus, Comparative Toxicogenomics Database, MeSH C002202

Interactions in context:
- CAT protein inhibits the reaction [4-oxoretinoic acid results in increased abundance of Reactive Oxygen Species] (PMID 2175753)
